Organism: Mus musculus
Source: TRRUST v2
Content: regulatory links found by sentence-based text mining and checked by hand

Repressed targets (2):
- Notch1 (notch 1): PMID 21402699, 22110129
- Ccnd1 (cyclin D1): PMID 12852854, 19010785

Transcription factor: Jarid2 (jumonji and AT-rich interaction domain containing 2)
